Polypeptide chain elongation in Lactiplantibacillus plantarum (strain ATCC BAA-793 / NCIMB 8826 / WCFS1) (Lactobacillus plantarum)

Class: Protein biosynthesis

Member: Elongation factor P, gene efp (lp_1596), UniProt Q88WN1
  Location: Cytoplasm
  Function: Involved in peptide bond synthesis. Stimulates efficient translation and peptide-bond synthesis on native or reconstituted 70S ribosomes in vitro. Probably functions indirectly by altering the affinity of the ribosome for aminoacyl-tRNA, thus increasing their reactivity as acceptors for peptidyl transferase.
  Evidence for the pathway: by sequence model
